Automatic matches of the figure's words to Homo sapiens gene names (unchecked): RHOA, ROCK1, LIMK2

Caption: The role of RhoA/ROCK1/LIMK2/Cofilin signaling pathway in the corporal fibrosis after CN injury. CN: cavernous nerve; LIMK2: LIM-kinase 2; ROCK1: Rho-associated coiled-coil protein kinase 1.
Paper: Role of inhibiting LIM-kinase2 in improving erectile function through suppression of corporal fibrosis in a rat model of cavernous nerve injury. Juhyun Park, et al. Asian J Androl. 2018 Jul-Aug;20(4):372-378. PMC6038164, F1
Pathway figure: RhoA/ROCK1/LIMK2/Cofilin signaling pathway
